Equation: (R)-malate + NAD(+) = pyruvate + CO2 + NADH
Left side:
- (R)-malate [(R)-malate(2−)]: CHEBI:15588; formula C4H4O5, charge -2; SMILES O=C([O-])C[C@@H](O)C(=O)[O-]
- NAD(+) [NAD(1−)]: CHEBI:57540; formula C21H26N7O14P2, charge -1; SMILES NC(=O)c1ccc[n+]([C@@H]2O[C@H](COP(=O)([O-])OP(=O)([O-])OC[C@H]3O[C@@H](n4cnc5c(N)ncnc54)[C@H](O)[C@@H]3O)[C@@H](O)[C@H]2O)c1
Right side:
- pyruvate: CHEBI:15361; formula C3H3O3, charge -1; SMILES CC(=O)C(=O)[O-]
- CO2 [carbon dioxide]: CHEBI:16526; formula CO2, charge 0; SMILES O=C=O
- NADH [NADH(2−)]: CHEBI:57945; formula C21H27N7O14P2, charge -2; SMILES NC(=O)C1=CN([C@@H]2O[C@H](COP(=O)([O-])OP(=O)([O-])OC[C@H]3O[C@@H](n4cnc5c(N)ncnc54)[C@H](O)[C@@H]3O)[C@@H](O)[C@H]2O)C=CC1
Reaction SMILES (left to right): O=C([O-])C[C@@H](O)C(=O)[O-].NC(=O)C1=CC=C[N+]([C@@H]2O[C@H](COP(=O)([O-])OP(=O)([O-])OC[C@H]3O[C@@H](N4C=NC5=C4N=CN=C5N)[C@H](O)[C@@H]3O)[C@@H](O)[C@H]2O)=C1>>CC(=O)C(=O)[O-].O=C=O.NC(=O)C1=CN([C@@H]2O[C@H](COP(=O)([O-])OP(=O)([O-])OC[C@H]3O[C@@H](N4C=NC5=C4N=CN=C5N)[C@H](O)[C@@H]3O)[C@@H](O)[C@H]2O)C=CC1
Status: approved, chemically balanced.

Enzymes curated in Swiss-Prot (9 proteins, 5 organisms):
- Escherichia coli (strain K12): dmlA (P76251; experimental; PMID:17088549, PMID:20233924)
- Methanocaldococcus jannaschii (strain ATCC 43067 / DSM 2661 / JAL-1 / JCM 10045 / NBRC 100440) (Methanococcus jannaschii): leuB (Q58130; experimental; PMID:17449626)
- Pseudomonas putida (Arthrobacter siderocapsulatus): (Q51945; experimental; PMID:2184888)
- Bacillus subtilis (strain 168): ycsA (P42958; by similarity)
- Gillisella vitis (Agrobacterium vitis): ttuC' (O34295; by similarity); ttuC' (O34296; by similarity); ttuC (P70787; by similarity); ttuC' (P70792; by similarity); ttuC (Q44471; by similarity)

Literature: PMID:39206375, PMID:17449626, PMID:4889267, PMID:2184888

Enzyme classification: EC 1.1.1.83, D-malate dehydrogenase (decarboxylating)
Gene Ontology function: GO:0046553 D-malate dehydrogenase (decarboxylating) (NAD+) activity
Cross-references: EcoCyc 1.1.1.83-RXN; MetaCyc 1.1.1.83-RXN; KEGG R00215
Rhea entry RHEA:18365.
